Complex: Nascent polypeptide-associated complex
Organism: Caenorhabditis elegans
Complex Portal accession: CPX-5744
Also called: NAC; betaNAC

Protein chaperone that reversibly binds to cytoplasmic ribosomes. Prevents inappropriate targeting of non-secretory polypeptides to the endoplasmic reticulum (ER) by binding to nascent polypeptide chains as they emerge from the ribosome and blocking their interaction with the signal recognition particle (SRP), which normally targets nascent secretory peptides to the ER. May play a role in modulating the unfolded protein response in response to heat stress.

Properties: Probable heterodimer.

Gene Ontology: unfolded protein binding (GO:0051082); negative regulation of protein localization to endoplasmic reticulum (GO:1905551); nascent polypeptide-associated complex (GO:0005854); cytoplasm (GO:0005737); regulation of cellular response to heat (GO:1900034)

Components:
1. icd-1 (Transcription factor BTF3 homolog, UniProt Q18885)
2. icd-2 (Nascent polypeptide-associated complex subunit alpha, UniProt Q86S66)

Evidence: biological system reconstruction evidence based on inference from background scientific knowledge used in manual assertion (ECO:0005547); intact:EBI-345002
References: PMID 22957041